MNXR146077: Phospholipase A1 (phosphatidate, n-C18:0) (periplasm)

Reaction: 2-octadecanoyl-sn-glycerol 3-phosphate (MNXM1370228) + octadecanoate (MNXM236) = 1,2-dioctadecanoyl-sn-glycerol 3-phosphate (MNXM737491) + H2O (WATER)
Not balanced or not checked.
Compounds:
- 2-octadecanoyl-sn-glycerol 3-phosphate (MNXM1370228; seedM:cpd15358)
- octadecanoate (MNXM236; chebi:25629), C18H35O2, charge -1, SMILES CCCCCCCCCCCCCCCCCC(=O)[O-]
- 1,2-dioctadecanoyl-sn-glycerol 3-phosphate (MNXM737491; seedM:cpd15526)
- H2O (WATER; mnx:WATER), H2O, charge 0, SMILES [H]O[H]
EC numbers: 3.1.1.32 (phospholipase A1)

The same reaction in each source database:
- ModelSEED rxn09128 (Phospholipase A1 (phosphatidate, n-C18:0) (periplasm); PLIPA1A180pp; Phospholipase A1 (phosphatidate, n-C18:0)): H2O + 1,2-dioctadecanoyl-sn-glycerol 3-phosphate = H+ + ocdca + 2-octadecanoyl-sn-glycerol 3-phosphate
